EC 3.2.1.157: iota-carrageenase (BRENDA) (part 2 of 2)
Reaction: Endohydrolysis of (1->4)-beta-D-linkages between D-galactose 4-sulfate and 3,6-anhydro-D-galactose-2-sulfate in iota-carrageenans

Protein in Cellulophaga sp. QY3: cgiB (R9UQG9) [Zhu 2018, Ghanbarzadeh 2018]
Reaction and mechanism in Cellulophaga sp. QY3: 4-O-sulfonato-beta-D-galactopyranosyl-(1-4)-3,6-anhydro-2-O-sulfonato-alpha-D-galactopyranosyl-(1-3)-4-O-sulfonato-beta-D-galactopyranosyl-(1-4)-3,6-anhydro-2-O-sulfonato-alpha-D-galactopyranosyl-(1-3)-4-O-sulfonato-beta-D-galactopyranosyl-(1-4)-3,6-anhyd (the enzyme hydrolyses the beta-(1->4) linkages in iota-carrageenans to produce a series of homologous, even-numbered oligosaccharides. The cleavage of glycosidic linkage catalyzed by iota-carrageenases also involves carboxylic acid-containing amino acid residues but, in contrast to kappa-carrageenases, it occurs via a direct, single displacement reaction by a water molecule, so that the configuration in the anomeric position is inverted) [Ghanbarzadeh 2018]
Natural substrates and products in Cellulophaga sp. QY3: iota-carrageenan + H2O -> ? [Zhu 2018, Ghanbarzadeh 2018]; kappa-, iota- and lambda-carrageenase display strict specificity for their substrates, namely kappa-, iota- and lambda-carrageenans, respectively. The enzymes discriminate the substrate probably by recognizing the sulfation pattern of the digalactose reapeting unit of the polysaccharide. iota-Carrageenas present conserved arginine residues in the catalytic site which are believed to interact with carrageenans in which both sugar residues in the disaccharide units are negatively charged [Ghanbarzadeh 2018]
Substrates and products in Cellulophaga sp. QY3: iota-carrageenan + H2O -> ? (product is NI4) [Zhu 2018]
Metals and ions in Cellulophaga sp. QY3: Ca2+ (activates) [Zhu 2018]; Fe2+ (activates) [Zhu 2018]; K+ (activates) [Zhu 2018]; Mg2+ (activates) [Zhu 2018]; Mn2+ (activates) [Zhu 2018]; Na+ (activates) [Zhu 2018]
Inhibitors (-) in Cellulophaga sp. QY3: Al3+ [Zhu 2018]; Cu2+ [Zhu 2018]; EDTA [Zhu 2018]; Fe3+ [Zhu 2018]; SDS [Zhu 2018]; Zn2+ [Zhu 2018]
KM in Cellulophaga sp. QY3: 0.00368 mM for iota-carrageenan (pH 6.5, 45°C) [Zhu 2018]; 0.0037 mM for iota-carrageenan (pH 7.0, temperature not specified in the publication) [Ghanbarzadeh 2018]
Specific activity in Cellulophaga sp. QY3: 365.9 µmol/min/mg (purified native enzyme, pH 7.0, temperature not specified in the publication) [Ghanbarzadeh 2018]
Function in Cellulophaga sp. QY3: evolution (the enzyme belongs to the glycosyl hydrolase family 82, GH82, phylogenetic analysis of carrageenases from different groups, overview) [Zhu 2018]; evolution (the enzyme belongs to the glycoside hydrolases family 82, GH 82. In spite of having specificities for structure-related substrates, kappa-, iota- and lambda-carrageenases do not share significant sequence homology, although all of them share some common binding site for ions important in stabilizing the enzyme) [Ghanbarzadeh 2018]; metabolism (the most important types of commercial carrageenans, namely kappa-, iota- and lambda-carrageenan, are esterified with one, two, and three sulfate groups per repeating disaccharide unit, being also called carrageenose 4'-sulfate, carrageenose 2,4'-disulfate, and carrageenose 2,6,2'-trisulfate, respectively. kappa-Carrageenans occur in the cell wall of some species of marine red algae, such as Chondrus sp., Gigartina sp., Eucheuma sp. and Iridaea sp. but is mostly extracted from tropical seaweed Euchema cottoni (also known as Kappaphycus alvarezii), while iota-carrageenans are mainly extracted from Eucheuma spinosum (also known as Eucheuma denticulatum). Because kappa- and iota-carrageenans are produced from my- and ny-carrageenans, respectively, during the extraction under alkaline at high temperatures or biosynthetically by a reaction catalyzed by the enzyme sulfohydrolase, these polysaccharides are often found in commercial samples. lambda-Carrageenans are extracted from red algae within the Gigartina and Chondrus genera, which produces this type of polysaccharide during the sporophytic stage. These algae are also a source of kappa- and iota-carrageenans when they are in the gametophytic stage, but because they produce mixed chain polysaccharide chains containing both kappa- and iota-units, extraction of kappa- and iota-carrageenans from the mentioned algae is preferred. Carrageenan classes based on the number and position of sulfate groups in the chain, overview. The sulfate and AD contents of commercial kappa-, iota-, and lambda-carrageenans have been determined by acid hydrolysis, infrared spectroscopy, and nuclear magnetic resonance (NMR) analyses and found to be, respectively, 25-30 and 28-35% for the kappa-type, 28-30 and 25-30% for iota-type and 32-39% and 0 for lambda-type, respectively) [Ghanbarzadeh 2018]
Molecular weight in Cellulophaga sp. QY3: 50600-55800 Da [Zhu 2018]
pH optimum in Cellulophaga sp. QY3: 6.5 [Zhu 2018]; 7 [Ghanbarzadeh 2018]
Temperature optimum in Cellulophaga sp. QY3: 45 °C [Zhu 2018]
pH stability in Cellulophaga sp. QY3: 5-10.6 (purified enzyme, 24 h, over 70% activity remaining) [Ghanbarzadeh 2018]
Thermal stability in Cellulophaga sp. QY3: 50 °C (purified enzyme, 1 h, over 80% activity remaining) [Ghanbarzadeh 2018]
Cloning in Cellulophaga sp. QY3: gene cgiB, sequence comparisons and phylogenetic analysis [Zhu 2018]
Purification in Cellulophaga sp. QY3: native enzyme 31fold by gel filtration [Ghanbarzadeh 2018]
Names used in Cellulophaga sp. QY3: cgiB [Zhu 2018, Ghanbarzadeh 2018]

Protein in Pseudoalteromonas carrageenovora: studied in [Xiao 2018]
Natural substrates and products in Pseudoalteromonas carrageenovora: iota-carrageenan + H2O -> iota-carratetraose + iota-carrabiose [Xiao 2018]; the supernatant of marine bacterium Pseudoalteromonas carrageenovora ASY5 can degrade iota-carrageenans and kappa-carrageenans (EC 3.2.1.83) [Xiao 2018]
Substrates and products in Pseudoalteromonas carrageenovora: iota-carrageenan + H2O -> iota-carratetraose + iota-carrabiose (disaccharides and tetrasaccharides as main products) [Xiao 2018]; analysis of hydrolysis products by ESI-mass spectrometry [Xiao 2018]
Metals and ions in Pseudoalteromonas carrageenovora: Ag+ (activates by 20% at 1 mM) [Xiao 2018]; Al3+ (activates by 10% at 1 mM) [Xiao 2018]; Ba2+ (activates by 111% at 1 mM) [Xiao 2018]; Ca2+ (activates by 49% at 1 mM) [Xiao 2018]; Co2+ (activates by 108% at 1 mM) [Xiao 2018]; Fe2+ (activates by 30% at 1 mM) [Xiao 2018]; K+ (activates at up to 7 mM, inhibitory above) [Xiao 2018]; Mn2+ (activates by 37% at 1 mM) [Xiao 2018]; poor effect by Li+, Cd2+, and Mg2+ at 1 mM [Xiao 2018]; Na+ (activates at up to 700 mM, inhibitory above) [Xiao 2018]; Zn2+ (activates by 44% at 1 mM) [Xiao 2018]
Activators (+) in Pseudoalteromonas carrageenovora: Al3+ (activates by 80% at 1 mM) [Xiao 2018]; CTAB (activates by 20% at 1 mM) [Xiao 2018]; DTT (activates by 10% at 1 mM) [Xiao 2018]; Triton X-100 (activates by 24% at 1 mM) [Xiao 2018]; Tween 80 (activates by 16% at 1 mM) [Xiao 2018]
Inhibitors (-) in Pseudoalteromonas carrageenovora: EDTA (complete inhibition at 1 mM) [Xiao 2018]; Fe3+ (inhibits by 28% at 1 mM) [Xiao 2018]; K+ (activates at up to 7 mM, inhibitory above) [Xiao 2018]; Na+ (activates at up to 700 mM, inhibitory above) [Xiao 2018]; PMSF (47.5% inhibition at 1 mM) [Xiao 2018]; SDS (complete inhibition at 1 mM) [Xiao 2018]; Tween 20 (30% inhibition at 1 mM) [Xiao 2018]
Source tissue in Pseudoalteromonas carrageenovora: iota-carrageenase activity increases from 0.34 U/ml to 1.08 U/ml after optimization. Optimal fermentation conditions are 20°C, pH 7.0, incubation time of 40 h, 15 g/l NaCl, 1.5% w/v yeast extract as nitrogen source, and 0.9% w/v iota-carrageenan as carbon source [Xiao 2018]
pH optimum in Pseudoalteromonas carrageenovora: 8 [Xiao 2018]
Temperature optimum in Pseudoalteromonas carrageenovora: 40 °C [Xiao 2018]
Temperature range in Pseudoalteromonas carrageenovora: 30-60 °C (activity range, profile overview. At 35-40°C for 45 min more than 40% of the maximum activity remains) [Xiao 2018]

Protein in Zobellia galactanivorans: studied in [Barbeyron 2000]; cgiA2 (D9UAT1), cgiA (Q9F284) [Zhu 2018]
Natural substrates and products in Zobellia galactanivorans: iota-carrageenan + H2O -> ? [Zhu 2018]; iota-carrageenan + H2O -> iota-carrahexaose + iota-carratetraose [Zhu 2018]
Substrates and products in Zobellia galactanivorans: iota-carrageenan + H2O -> iota-neocarratetraose sulfate + iota-neocarrahexaose sulfate (endohydrolytic cleavage, the enzyme proceeds with an overall inversion of the anomeric configuration; product: major end products) [Barbeyron 2000]; the enzyme shows no activity with kappa-carrageenan, lambda-carrageenan, agar or agarose [Barbeyron 2000]
Function in Zobellia galactanivorans: evolution (the enzyme belongs to the glycosyl hydrolase family 82, GH82, phylogenetic analysis of carrageenases from different groups, overview) [Zhu 2018]
Subunits in Zobellia galactanivorans: monomer (1 * 50000, SDS-PAGE) [Barbeyron 2000]
Molecular weight in Zobellia galactanivorans: 50000 Da (gel filtration) [Barbeyron 2000]; 46300 Da [Zhu 2018]; 53400 Da [Zhu 2018]
Cloning in Zobellia galactanivorans: gene cgiA, sequence comparisons and phylogenetic analysis [Zhu 2018]; gene cgiA2, sequence comparisons and phylogenetic analysis [Zhu 2018]
Names used in Zobellia galactanivorans: CgiA [Zhu 2018]; cgiA2 [Zhu 2018]; zobellia_4265 [Zhu 2018]

Protein in Alteromonas macleodii: cgiA (Q9F5I8) [Zhu 2018]
Reaction and mechanism in Alteromonas macleodii: 4-O-sulfonato-beta-D-galactopyranosyl-(1-4)-3,6-anhydro-2-O-sulfonato-alpha-D-galactopyranosyl-(1-3)-4-O-sulfonato-beta-D-galactopyranosyl-(1-4)-3,6-anhydro-2-O-sulfonato-alpha-D-galactopyranosyl-(1-3)-4-O-sulfonato-beta-D-galactopyranosyl-(1-4)-3,6-anhyd (inverting mechanism for the degradation of carrageenan by iota-carrageenases via single displacement reactions, overview) [Zhu 2018]
Natural substrates and products in Alteromonas macleodii: iota-carrageenan + H2O -> iota-carrahexaose + iota-carratetraose [Zhu 2018]
Function in Alteromonas macleodii: evolution (the enzyme belongs to the glycosyl hydrolase family 82, GH82, phylogenetic analysis of carrageenases from different groups, overview) [Zhu 2018]; residues R243, R303, and R353 are involved in substrate binding, residues E245, D247, E310, and H281 are catalytic residues. Glu245 acts as a catalytic proton donor in CgiA, and Asp247 acts as the general base that activates the catalytic water molecule. Three other residues are indirectly involved in the activity: Gln222 simultaneously binds the catalytic water molecule and a chloride ion, playing the essential function of structuring the water network in the active site. His281 participates in iota-carrageenan binding and is likely involved in proton trafficking with the proton donor Glu245, and Glu310 stabilizes the substrate intermediate conformation. Active site structure and molecular docking, overview [Zhu 2018]
Subunits in Alteromonas macleodii: enzyme structure analysis and comparisons, overview [Zhu 2018]
Molecular weight in Alteromonas macleodii: 55000 Da [Zhu 2018]
Crystal structure in Alteromonas macleodii: X-ray diffraction structure determination and analysis at 1.60 A resolution, PDB ID 1H80 [Zhu 2018]
Cloning in Alteromonas macleodii: gene cgiA, sequence comparisons and phylogenetic analysis [Zhu 2018]
Names used in Alteromonas macleodii: CgiA [Zhu 2018]

Protein in uncultured bacterium: studied in [Ghanbarzadeh 2018]
Reaction and mechanism in uncultured bacterium: 4-O-sulfonato-beta-D-galactopyranosyl-(1-4)-3,6-anhydro-2-O-sulfonato-alpha-D-galactopyranosyl-(1-3)-4-O-sulfonato-beta-D-galactopyranosyl-(1-4)-3,6-anhydro-2-O-sulfonato-alpha-D-galactopyranosyl-(1-3)-4-O-sulfonato-beta-D-galactopyranosyl-(1-4)-3,6-anhyd (the enzyme hydrolyses the beta-(1->4) linkages in iota-carrageenans to produce a series of homologous, even-numbered oligosaccharides. The cleavage of glycosidic linkage catalyzed by iota-carrageenases also involves carboxylic acid-containing amino acid residues but, in contrast to kappa-carrageenases, it occurs via a direct, single displacement reaction by a water molecule, so that the configuration in the anomeric position is inverted) [Ghanbarzadeh 2018]
Natural substrates and products in uncultured bacterium: iota-carrageenan + H2O -> ? [Ghanbarzadeh 2018]; kappa-, iota- and lambda-carrageenase display strict specificity for their substrates, namely kappa-, iota- and lambda-carrageenans, respectively. The enzymes discriminate the substrate probably by recognizing the sulfation pattern of the digalactose reapeting unit of the polysaccharide. iota-Carrageenas present conserved arginine residues in the catalytic site which are believed to interact with carrageenans in which both sugar residues in the disaccharide units are negatively charged [Ghanbarzadeh 2018]
Specific activity in uncultured bacterium: 8068 µmol/min/mg (purified native enzyme, pH 8.0, temperature not specified in the publication) [Ghanbarzadeh 2018]
Function in uncultured bacterium: evolution (the enzyme belongs to the glycoside hydrolases family 82, GH 82. In spite of having specificities for structure-related substrates, kappa-, iota- and lambda-carrageenases do not share significant sequence homology, although all of them share some common binding site for ions important in stabilizing the enzyme) [Ghanbarzadeh 2018]; metabolism (the most important types of commercial carrageenans, namely kappa-, iota- and lambda-carrageenan, are esterified with one, two, and three sulfate groups per repeating disaccharide unit, being also called carrageenose 4'-sulfate, carrageenose 2,4'-disulfate, and carrageenose 2,6,2'-trisulfate, respectively. kappa-Carrageenans occur in the cell wall of some species of marine red algae, such as Chondrus sp., Gigartina sp., Eucheuma sp. and Iridaea sp. but is mostly extracted from tropical seaweed Euchema cottoni (also known as Kappaphycus alvarezii), while iota-carrageenans are mainly extracted from Eucheuma spinosum (also known as Eucheuma denticulatum). Because kappa- and iota-carrageenans are produced from my- and ny-carrageenans, respectively, during the extraction under alkaline at high temperatures or biosynthetically by a reaction catalyzed by the enzyme sulfohydrolase, these polysaccharides are often found in commercial samples. lambda-Carrageenans are extracted from red algae within the Gigartina and Chondrus genera, which produces this type of polysaccharide during the sporophytic stage. These algae are also a source of kappa- and iota-carrageenans when they are in the gametophytic stage, but because they produce mixed chain polysaccharide chains containing both kappa- and iota-units, extraction of kappa- and iota-carrageenans from the mentioned algae is preferred. Carrageenan classes based on the number and position of sulfate groups in the chain, overview. The sulfate and AD contents of commercial kappa-, iota-, and lambda-carrageenans have been determined by acid hydrolysis, infrared spectroscopy, and nuclear magnetic resonance (NMR) analyses and found to be, respectively, 25-30 and 28-35% for the kappa-type, 28-30 and 25-30% for iota-type and 32-39% and 0 for lambda-type, respectively) [Ghanbarzadeh 2018]
pH optimum in uncultured bacterium: 8 [Ghanbarzadeh 2018]
Purification in uncultured bacterium: native enzyme by hydrophobic interaction chromatography [Ghanbarzadeh 2018]

Protein in Pseudoalteromonas carrageenovora ASY5 / Pseudoalteromonas carrageenovora CICC 23819: studied in [Xiao 2018]
Natural substrates and products in Pseudoalteromonas carrageenovora ASY5 / Pseudoalteromonas carrageenovora CICC 23819: iota-carrageenan + H2O -> iota-carratetraose + iota-carrabiose [Xiao 2018]; the supernatant of marine bacterium Pseudoalteromonas carrageenovora ASY5 can degrade iota-carrageenans and kappa-carrageenans (EC 3.2.1.83) [Xiao 2018]
Substrates and products in Pseudoalteromonas carrageenovora ASY5 / Pseudoalteromonas carrageenovora CICC 23819: iota-carrageenan + H2O -> iota-carratetraose + iota-carrabiose (disaccharides and tetrasaccharides as main products) [Xiao 2018]; analysis of hydrolysis products by ESI-mass spectrometry [Xiao 2018]

Protein in Microbulbifer thermotolerans JAMB-A94T: cgiA (E3W9G3) [Hatada 2011, Zhu 2018]
Natural substrates and products in Microbulbifer thermotolerans JAMB-A94T: iota-carrageenan + H2O -> iota-carratetraose [Zhu 2018]
Substrates and products in Microbulbifer thermotolerans JAMB-A94T: iota-carrageenan + H2O -> iota-neocarratetraose sulfate + iota-neocarrahexaose sulfate (the enzyme cleaves beta-1,4 linkages in iota-carrageenan to produce a high ratio of iota-carrageenan tetramer, more than 75% of the total product) [Hatada 2011]; the enzyme does not cleave the beta-1,4 linkages in kappa- or lambda-carrageenan [Hatada 2011]

Protein in Wenyingzhuangia fucanilytica CZ1127: A0A1B1Y261 [Shen 2017]
Natural substrates and products in Wenyingzhuangia fucanilytica CZ1127: iota-carrageenan + H2O -> iota-carratetraose + iota-carrabiose [Shen 2017]
Substrates and products in Wenyingzhuangia fucanilytica CZ1127: iota-carrageenan + H2O -> iota-carratetraose + iota-carrabiose (commercial substrate type II, the major end product is iota-carrageenan tetrasaccharide, hydrolytic pattern analysis by mass spectrometry) [Shen 2017]; the recombinant enzyme exhibits slight effects on kappa-carrageenan (0.27 U/mg) and lambda-carrageenan (0.52 U/mg), those activities are two orders lower than that on iota-carrageenan, and may be attributed to the iota-carrageenan impurity in kappa-carrageenan and lambda-carrageenan substrates [Shen 2017]

Protein in Zobellia galactanivorans CCUG 47099 / Zobellia galactanivorans CIP 106680 / Zobellia galactanivorans Dsij / Zobellia galactanivorans DSM 12802 / Zobellia galactanivorans NCIMB 13871: cgiA2 (D9UAT1), cgiA (Q9F284) [Zhu 2018]
Natural substrates and products in Zobellia galactanivorans CCUG 47099 / Zobellia galactanivorans CIP 106680 / Zobellia galactanivorans Dsij / Zobellia galactanivorans DSM 12802 / Zobellia galactanivorans NCIMB 13871: iota-carrageenan + H2O -> ? [Zhu 2018]; iota-carrageenan + H2O -> iota-carrahexaose + iota-carratetraose [Zhu 2018]

Protein in Microbulbifer thermotolerans JAMBA94T: cgiA (E3W9G3) [Ghanbarzadeh 2018]
Natural substrates and products in Microbulbifer thermotolerans JAMBA94T: iota-carrageenan + H2O -> ? [Ghanbarzadeh 2018]; kappa-, iota- and lambda-carrageenase display strict specificity for their substrates, namely kappa-, iota- and lambda-carrageenans, respectively. The enzymes discriminate the substrate probably by recognizing the sulfation pattern of the digalactose reapeting unit of the polysaccharide. iota-Carrageenas present conserved arginine residues in the catalytic site which are believed to interact with carrageenans in which both sugar residues in the disaccharide units are negatively charged [Ghanbarzadeh 2018]

Protein in Microbulbifer thermotolerans JAMB-A94: cgiA (E3W9G3) [Xu 2019]
Natural substrates and products in Microbulbifer thermotolerans JAMB-A94: iota-carrageenan + H2O -> iota-carrahexaose + iota-carratetraose + iota-carrabiose [Xu 2019]
Substrates and products in Microbulbifer thermotolerans JAMB-A94: analysis of hydrolysis products by thin layer chromatography, the endohydrolytic activity produces low molecular weight iota-carrageenan oligomers. The oligosaccharides observed include iota-carrageenan disaccharide (Dp2), tetrasaccharide (Dp4), and hexasaccharide (Dp6) [Xu 2019]

References:
[Barbeyron 2000] Barbeyron, T.; Michel, G.; Potin, P.; Henrissat, B.; Kloareg, B. iota-Carrageenases constitute a novel family of glycoside hydrolases, unrelated to that of kappa-carrageenases (2000), J. Biol. Chem., 275, 35499-35505.
[Hatada 2011] Hatada, Y.; Mizuno, M.; Li, Z.; Ohta, Y. Hyper-production and characterization of the iota-carrageenase useful for iota-carrageenan oligosaccharide production from a deep-sea bacterium, Microbulbifer thermotolerans JAMB-A94T, and insight into the unusual catalytic mechanism (2011), Mar. Biotechnol., 13, 411-422.
[Zhu 2018] Zhu, B.; Ni, F.; Sun, Y.; Zhu, X.; Yin, H.; Yao, Z.; Du, Y. Insight into carrageenases major review of sources, category, property, purification method, structure, and applications (2018), Crit. Rev. Biotechnol., 38, 1261-1276 .
[Xiao 2018] Xiao, Q.; Zhu, Y.; Li, J.; Wu, C.; Ni, H.; Xiao, A. Fermentation optimization and enzyme characterization of a new iota-carrageenase from Pseudoalteromonas carrageenovora ASY5 (2018), Electron. J. Biotechnol., 32, 26-34 .
[Shen 2017] Shen, J.; Chang, Y.; Dong, S.; Chen, F. Cloning, expression and characterization of a iota-carrageenase from marine bacterium Wenyingzhuangia fucanilytica A biocatalyst for producing iota-carrageenan oligosaccharides (2017), J. Biotechnol., 259, 103-109 .
[Ghanbarzadeh 2018] Ghanbarzadeh, M.; Golmoradizadeh, A.; Homaei, A. Carrageenans and carrageenases versatile polysaccharides and promising marine enzymes (2018), Phytochem. Rev., 17, 535-571 .
[Xu 2019] Xu, Y.; Mao, W.; Gao, W.; Chi, Z.; Chi, Z.; Liu, G. Efficient production of a recombinant iota-carrageenase in Brevibacillus choshinensis using a new integrative vector for the preparation of iota-carrageenan oligosaccharides (2019), Process Biochem., 76, 68-76 .